Etynodiol
KEGG drug group DG00470

[Class]
* Hormonal agent
* DG02004  Progesterone
* DG01666  Progesterone receptor agonist

[Members]
* D07939  Etynodiol (INN)
* D01294  Ethynodiol diacetate (JAN/USP)

[Comment]
* ATC code: G03DC06
